Roquesalin B biosynthetic gene cluster from Penicillium roqueforti FM164 (MIBiG BGC0003272)

Organism: Penicillium roqueforti FM164 (NCBI taxon 1365484)
Biosynthetic class: PKS, Type I (cyclases XP_038926972.1)
Locus: HG792020.1, positions 830087-853119. Evidence linking the locus to the compound: Heterologous expression [doi:10.1021/acs.orglett.5c00328]
Annotation: completeness unknown, quality questionable.

Compounds
Roquesalin B: C18H25NO4, 319.1783 Da; SMILES OC1=C2C(/C(N(CCO)C2=O)=C\C(O)CCCCCC)=CC=C1; structure evidence: Mass spectrometry [doi:10.1021/acs.orglett.5c00328]

References: doi:10.1021/acs.orglett.5c00328